Organism: Arabidopsis thaliana
Source: ATRM (Arabidopsis Transcriptional Regulatory Map)

Activated targets (4):
- CAL (AT1G26310), K-box region and MADS-box transcription factor family protein: PMID 18298668
- AP1 (AT1G69120), K-box region and MADS-box transcription factor family protein: PMID 18298668, 15120075
- KNAT1 (AT4G08150), homeobox knotted-like protein: PMID 17873098
- LFY (AT5G61850), floral meristem identity control protein LEAFY (LFY): PMID 18298668

Repressed targets (4):
- SHP2 (AT2G42830), K-box region and MADS-box transcription factor family protein: PMID 20409275, 15155890
- SHP1 (AT3G58780), K-box region and MADS-box transcription factor family protein: PMID 20409275, 15155890
- AG (AT4G18960), K-box region and MADS-box transcription factor family protein: PMID 15722463, 17908157, 19175771, 16679456, 15155890
- ALC (AT5G67110), basic helix-loop-helix (bHLH) DNA-binding superfamily protein: PMID 20409275

Regulon: RPL regulon
Regulator gene: AT5G02030, POX (plant homeobox) family protein
